Drug: Propagermanium (JAN)
KEGG drug D01626
Also called: Serocion (TN)

Properties:
- Formula: (C6H10Ge2O7)n

Efficacy:
- Antiviral, Immunostimulant

Classification:
- Therapeutic category of drugs in Japan > 3  Agents affecting metabolism > 39  Other agents affecting metabolism > 391  Liver disease agents > 3919  Others

Comment:
- Therapeutic category: 3919
- Product: D01626<JP>

Cross-references:
- PubChem: 7848689
